A KEGG ortholog group

Name of this ortholog: uncharacterized protein
KEGG ortholog K06931
